MNXR172079: prolyl oligopeptidase

Reaction: Gly-Pro-7-Amino-4-trifluoromethylcoumarin (MNXM1099620) + H2O (WATER) = 7-amino-4-(trifluoromethyl)coumarin (MNXM47736) + glycyl-L-proline (MNXM727167)
Not balanced or not checked.
Compounds:
- Gly-Pro-7-Amino-4-trifluoromethylcoumarin (MNXM1099620; sabiorkM:29939)
- H2O (WATER; mnx:WATER), H2O, charge 0, SMILES [H]O[H]
- 7-amino-4-(trifluoromethyl)coumarin (MNXM47736; chebi:51772), C10H6F3NO2, charge 0, SMILES NC1=CC=C2C(=C1)OC(=O)C=C2C(F)(F)F
- glycyl-L-proline (MNXM727167; chebi:73779), C7H12N2O3, charge 0, SMILES [NH3+]CC(=O)N1CCC[C@H]1C(=O)[O-]
EC numbers: 3.4.21.26 (prolyl oligopeptidase)

The same reaction in each source database:
- SABIO-RK 14179: H2O + Gly-Pro-7-Amino-4-trifluoromethylcoumarin = Gly-Pro + 7-Amino-4-trifluoromethylcoumarin
